Reaction: N-acetyl-D-glucosamine + alpha-L-fucose = alpha-L-Fucp-(1->3)-D-GlcpNAc + H2O
Mass and charge balanced.
Compounds:
- N-acetyl-D-glucosamine (MNXM1105935; chebi:506227), C8H15NO6, charge 0, SMILES CC(=O)N[C@H]1C(O)O[C@H](CO)[C@@H](O)[C@@H]1O
- alpha-L-fucose (MNXM1364298; chebi:42548), C6H12O5, charge 0, SMILES C[C@@H]1O[C@@H](O)[C@@H](O)[C@H](O)[C@@H]1O
- alpha-L-Fucp-(1->3)-D-GlcpNAc (MNXM1107290; chebi:62181), C14H25NO10, charge 0, SMILES CC(=O)N[C@H]1C(O)O[C@H](CO)[C@@H](O)[C@@H]1O[C@@H]1O[C@@H](C)[C@@H](O)[C@@H](O)[C@@H]1O
- H2O (WATER; mnx:WATER), H2O, charge 0, SMILES [H]O[H]

The same reaction in each source database:
- MetaCyc: alpha-L-fucopyranosyl-(1->3)-N-acetyl-D-glucosamine + H2O => L-fucopyranose + N-acetyl-D-glucosamine

Names: alpha-L-fucosidase
EC numbers: 3.2.1.51 (alpha-L-fucosidase)
Source identifiers: MetaCyc RXN197R-54
MetaNetX MNXR193933
